Pathway figure: Inhibition of the complement system by pathogenic fungi
Paper: Anti-Immune Strategies of Pathogenic Fungi. Caroline M. Marcos, et al. Front Cell Infect Microbiol. 2016;6:142. PMC5108756, F2
Automatic matches of the figure's words to Homo sapiens gene names (unchecked): C3, PRAL, GPD2, PLG, C5
Automatic matches of the figure's words to Mus musculus gene names (unchecked): C3, Gpd2, Plg

Caption: Inhibition of the complement system by pathogenic fungi. Activation of the different pathways is initiated by the C1q complex in the classical pathway, MBL (mannan-binding lectins), or ficolins in the lectin pathway and the C3 thioester bond in the alternative pathway. All pathways result in the assembly of the C3 convertase enzyme responsible for the cleavage of the C3 component into C3a and C3b. The binding of C3b to the available C3 convertase results in C5 convertase, which cleaves C5 into C5a and C5b. This latter binding to different components, such as C6, C7, C8, and C9 molecules, results in a membrane attack complex (MAC) that causes cell lysis. Factor H is involved in the alternative pathway as a regulatory component that prevents C3 and C5 convertase formation and inactivates C3b. Plasminogen, another protein present in plasma, is related to the complement system since it may bind to C3 and induce its cleavage into C3b and C5, inhibiting complement activation. The figure shows examples of pathogenic fungus interactions with the different components of complement system regulatory molecules or other molecules resulting from the decrease in cell lysis and opsonization favoring the survival of these pathogens.
